aristolochic acid I
Oryctolagus cuniculus, Comparative Toxicogenomics Database, MeSH C000228

Effects on cell and tissue processes:
- aristolochic acid I inhibits the reaction [tcdA protein, Clostridium difficile results in increased inflammatory response], in Ileum (PMID 18381687)
